Cyp11b2 (MGI:MGI:88584)
GO-CAM causal activity model. Organism: Mus musculus.

Annotated activities:
- Cyp11b2 acts causally upstream of or within drinking behavior [PMID 16118390]
- Cyp11b2 acts causally upstream of or within regulation of blood volume by renal aldosterone [PMID 16118390]
- Cyp11b2 acts causally upstream of or within regulation of systemic arterial blood pressure by circulatory renin-angiotensin [PMID 16118390]
- Cyp11b2 acts causally upstream of or within aldosterone biosynthetic process [PMID 8645611]
- Cyp11b2 acts causally upstream of or within monoatomic ion homeostasis (occurs in plasma) [PMID 16118390]
- Cyp11b2 has steroid 11-beta-monooxygenase activity [PMID 8645611]
Other statements:
- Cyp11b2 (located in mitochondrion (part of brain)) [PMID 14651853]
- Cyp11b2 (located in mitochondrion (part of liver)) [PMID 14651853]
- Cyp11b2 (located in mitochondrion (part of metanephros)) [PMID 14651853]
- Cyp11b2 (located in mitochondrion) [PMID 18614015]